Possible Homo sapiens genes, matched automatically to the figure's text: ABCB11, ABCB4, ABCB1, ABCC2, CEACAM5
Possible Mus musculus genes, matched automatically to the figure's text: 106821731, Abcb11, Abcb4, Abcc2, Ceacam5

Caption: Intracellular pathways to canalicular and basolateral plasma membranes. Basolateral membrane proteins, including the LDL receptor, ASGP and other receptors, and NTCP, the bile acid transporter, traffic directly to the basolateral domain from which they are endocytosed and returned to the plasma membrane. The role of specific endosomal and subapical compartments in transcytosis is uncertain. Canalicular monotopic GPI-terminated proteins, mainly ectoenzymes (5NT, Aminopeptidase, CECAM105 etc) traffic from the TGN to the basolateral domain from which they undergo transcytosis through the recycling endosome (ARE) pool to the canalicular domain. In contrast, canalicular polytopic transporters ATP binding cassette proteins, such as ABCB1, ABCB11, ABCC2, and ABCB4, traffic from the TGN to the canalicular membrane either directly or via the large apical recycling endosomal (ARE) compartment from which they endogenously cycle to and from the canalicular membrane, or delivered into the degradation pathway to lysosomes. Segregation of apical and basolateral cargo proteins is thought to occur at the TGN although additional intracellular sorting sites have been proposed.
Paper: Structural and functional hepatocyte polarity and liver disease. Paul Gissen, et al. J Hepatol. 2015 Oct;63(4):1023-1037. PMC4582071, F3
Pathway figure: Intracellular pathways to canalicular and basolateral plasma membranes
